AHRR: pathway-derived functional interactions
Reactome functional interaction network. Organism: Homo sapiens.

- AHRR inhibits (-) [inhibition] ALDH3A1, CYP1A1, CYP1B1.
- AHRR inhibits (-) and is acted on by [activation, inhibition] AHR, CARM1, CHD9, CREBBP, HELZ2, MED1, NCOA1, NCOA2, NCOA6, PPARA, RXRA, SMARCD3, TBL1X, TBL1XR1, TGS1.
- AHRR is acted on by [activation, same complex, shared input] ARNT, ARNT2.
- AHRR is acted on by [expression control] CTCF, EP300, NRF1.